Pathway figure: Mechanism of peony seed oil in liver and brain induced by D‐gal
Paper: Peony Seed Oil Inhibited Neuroinflammation by PPAR/RXR Signaling Pathway in D‐Gal Induced Mice. Tianyu Zhang, et al. Food Sci Nutr. 2025 Mar;13(3). PMC11866050, F6

Caption: Potential mechanism of peony seed oil in liver and brain induced by D‐gal. (A) Peony seed oil and fish oil inhibited neuroinflammation and hyperphosphorylation of Tau protein by activating the PPARs/RXRs signaling pathway. (B) Enrichment analysis of DEGs was represented by a circle, and its color represents its cluster terms. Terms with a similarity score > 0.3 kappa. The PPI network is visualized with Cytoscape
